# DDB_G0269934

Organism: Dictyostelium discoideum
Source: Gene Ontology annotations (dictyBase)

Regulated targets (2):
- racH (Q9GPR7), Rho GTPase: target of GTPase activator activity, direct assay, PMID 32531280
- racG (Q9GPS0), Rho GTPase: target of GTPase activator activity, direct assay, PMID 32531280

Targets with no stated sign (5):
- rasB (P32252), Ras GTPase: target of GTPase regulator activity, direct assay, PMID 32531280
- rasD (P03967), Ras GTPase: target of GTPase regulator activity, direct assay, PMID 32531280
- rasG (P15064), Ras GTPase: target of GTPase regulator activity, direct assay, PMID 32531280
- rasS (P32254), Ras GTPase: target of GTPase regulator activity, direct assay, PMID 32531280
- rapA (P18613), Ras GTPase: target of GTPase regulator activity, direct assay, PMID 32531280

Regulator gene: Ras GTPase activation domain-containing protein
